MNXR206359: reaction in the MetaNetX namespace

Reaction: 2-Amino-1,3,4-octadecanetriol (MNXM1370041) [side 1] = 2-Amino-1,3,4-octadecanetriol (MNXM1370041) [side 2]
Mass and charge balanced. Transport between compartments.
Compounds:
- 2-Amino-1,3,4-octadecanetriol (MNXM1370041; chebi:177499), C18H39NO3, charge 0, SMILES CCCCCCCCCCCCCCC(O)C(O)C(N)CO

The same reaction in each source database:
- VMH PHSPHINGStg: Phytosphingosine [Golgi] => Phytosphingosine [cytosol]
- VMH PHSPHINGStr: Phytosphingosine [endoplasmic reticulum] => Phytosphingosine [cytosol]
